Type: protein
Organism: Homo sapiens

Curated causal relations that act on it:
1. CDK1 (Cyclin-dependent kinase 1) destabilizes [this protein] by phosphorylation.
  Evidence (PMID 26183396; Homo sapiens): Our studies suggest that phosphorylation and degradation of [this protein] by Cdk1 may play important roles in apoptosis induced by antitubulin drugs.
2. LATS1 (Serine/threonine-protein kinase LATS1) down-regulates the activity of [this protein] by phosphorylation.
  Evidence (PMID 25592648; Homo sapiens): When the inhibitory Hippo kinase module is ' on ', LATS1 and LATS2 phosphorylate and inactivate YAP and [this protein], and the output gene production is therefore turned off. When the inhibitory Hippo kinase module is 'on', LATS1 and LATS2 phosphorylate and inactivate YAP and [this protein], and the output gene production is therefore turned off.

Regulated entity: TAZ
Identifier: Q16635
Protein name: Tafazzin